Left side:
- (8Z,11Z,14Z)-eicosatrienoate [all-cis-icosa-8,11,14-trienoate]: CHEBI:71589; formula C20H33O2, charge -1; SMILES CCCCC/C=C\C/C=C\C/C=C\CCCCCCC(=O)[O-]
- O2 [dioxygen]: CHEBI:15379; formula O2, charge 0; SMILES O=O
Right side:
- (15S)-hydroperoxy-(8Z,11Z,13E)-eicosatrienoate [(8Z,11Z,13E,15S)-15-hydroperoxyicosa-8,11,13-trienoate]: CHEBI:144787; formula C20H33O4, charge -1; SMILES CCCCC[C@@H](/C=C/C=C\C/C=C\CCCCCCC(=O)[O-])OO
Reaction SMILES (left to right): CCCCC/C=C\C/C=C\C/C=C\CCCCCCC(=O)[O-].O=O>>CCCCC[C@@H](/C=C/C=C\C/C=C\CCCCCCC(=O)[O-])OO
Status: approved, chemically balanced.

Enzymes curated in Swiss-Prot (1 proteins, 1 organisms):
- Pseudomonas aeruginosa (strain ATCC 15692 / DSM 22644 / CIP 104116 / JCM 14847 / LMG 12228 / 1C / PRS 101 / PAO1): loxA, Lipoxygenase LoxA (Q9I4G8; physiological direction left-to-right; experimental; PMID:27500637)

Literature: PMID:27500637

These participants make up RHEA:61524: (8Z,11Z,14Z)-eicosatrienoate + O2 = (15S)-hydroperoxy-(8Z,11Z,13E)-eicosatrienoate
